MNXR159956: Very long O-antigen consisting of 100 repeat units group O:43 to lipopolysaccharide ligase

Reaction: Periplasmic lipopolysaccharide group O:43 with a very long O antigen polysaccharide (MNXM1092134) + undecaprenyl diphosphate (MNXM1364680) = Periplasmic O antigen group O:43 polysaccharide with a very long chain length (100 repeat units) (MNXM1092342) + Core oligosaccharide lipid A (MNXM47647)
Not balanced or not checked.
Compounds:
- Periplasmic lipopolysaccharide group O:43 with a very long O antigen polysaccharide (MNXM1092134; biggM:LPS43_VL)
- undecaprenyl diphosphate (MNXM1364680; chebi:53042), C55H92O7P2, charge 0, SMILES CC(C)=CCCC(C)=CCCC(C)=CCCC(C)=CCCC(C)=CCCC(C)=CCCC(C)=CCCC(C)=CCCC(C)=CCCC(C)=CCCC(C)=CCOP(=O)(O)OP(=O)(O)O
- Periplasmic O antigen group O:43 polysaccharide with a very long chain length (100 repeat units) (MNXM1092342; biggM:OA43_VL)
- Core oligosaccharide lipid A (MNXM47647; biggM:colipa), C176H307N2O100P4, charge -7, SMILES CCCCCCCCCCCCCC(=O)OC(CCCCCCCCCCC)CC(=O)OC1C(NC(=O)CC(CCCCCCCCCCC)OC(=O)CCCCCCCCCCC)C(OCC2OC(OP(=O)([O-])O)C(NC(=O)CC(O)CCCCCCCCCCC)C(OC(=O)CC(O)CCCCCCCCCCC)C2O)OC(COC2(C(=O)[O-])CC(OC3(C(=O)[O-])CC(OC4(C(=O)[O-])CC(O)C(O)C(C(O)CO)O4)C(OC4OC(C)C(O)C(O)C4O)C(C(O)CO)O3)C(OC3OC(C(O)CO)C(OP(=O)([O-])O)C(OC4OC(C(O)COC5OC(C(O)CO)C(O)C(O)C5O)C(OP(=O)([O-])O)C(OC5OC(COC6OC(CO)C(O)C(O)C6O)C(O)C(OC6OC(CO)C(O)C(O)C6OC6OC(COC7OC(C(O)CO)C(O)C(O)C7O)C(O)C(O)C6O)C5O)C4O)C3O)C(C(O)CO)O2)C1OP(=O)([O-])O

The same reaction in each source database:
- BiGG OA43LVL (Very long O-antigen consisting of 100 repeat units group O:43 to lipopolysaccharide ligase): H+ + Undecaprenyl diphosphate + Periplasmic lipopolysaccharide group O:43 with a very long O antigen polysaccharide = Core oligosaccharide lipid A + Periplasmic O antigen group O:43 polysaccharide with a very long chain length (100 repeat units)
